# ZNF683 (zinc finger protein 683)

Organism: Homo sapiens
Source: CollecTRI2
Regulator class: DNA-binding transcription factor
Content: signed links from curated resources and from text mining of abstracts (ExTRI2); counts in brackets are statements of an increase or a decrease

Activated targets (2):
- ADGRG1 (adhesion G protein-coupled receptor G1): ExTRI2 (2 up, 0 down); PMID 36750420, 34685654
- GZMB (granzyme B): ExTRI2; PMID 30051906

Repressed targets (1):
- SH2D1B (SH2 domain containing 1B): ExTRI2 (1 up, 1 down); PMID 36245253

Targets with no sign in the literature, given a positive sign by the database's default rules (5):
- CD69 (CD69 molecule): ExTRI2; PMID 37738974
- IFNG (interferon gamma): ExTRI2; PMID 26887815
- LMO2 (LIM domain only 2): ExTRI2; PMID 37738974
- NCR1 (natural cytotoxicity triggering receptor 1): ExTRI2; PMID 26887815
- TCF7 (transcription factor 7): ExTRI2; PMID 37738974
